Organism: Homo sapiens

Regulation collected from pathway and interaction resources:
- Signalling regulators without a cited paper, each acts on [this gene product]: GPR15LG [CellPhoneDB]
- hsa-miR-141-3p targets the mRNA of [this gene product] [miRTarBase; PMID 33836533]
- Binding partners, no direction known: LGALS1 [HINT, SPIKE; PMID 17353931, 33961781, 17145710]

Intercellular roles and location: cell surface, ecm, plasma membrane, plasma membrane transmembrane, receptor, transmembrane, transmembrane predicted

Target: SUSD2
Identifier: Q9UGT4
Protein name: Sushi domain-containing protein 2